TCA cycle nutrient use and invasiveness of ovarian cancer
Homo sapiens pathway, WikiPathways WP2868
Classified as: reproductive system disease; altered citric acid cycle pathway; cancer pathway; ovarian cancer; cancer

Schematic showing the shift in nutrient utilization in TCA cycle with increasing degree of invasiveness. Low-invasive ovarian cancer (OVCA) cells are glucose dependent for their TCA cycle pool. With increasing invasiveness in cancer cells, dominant nutrient which feeds the TCA cycle shifts from glucose to Gln. In high-invasive OVCA cells, Gln dominates the TCA cycle. In low-invasive OVCA cells, glucose activates Jak1, which activates STAT3 by tyrosine phosphorylation, thereby regulating glycolysis in cancer cells. In highinvasive OVCA cells, besides glucose's role in activating STAT3 tyrosine phosphorylation, glutamine activates JAK1 through TCA cycle to further activate STAT3 by tyrosine phosphorylation and thus regulate glycolysis. Further, Gln activates Erk1/2, which subsequently activates STAT3 by serine phosphorylation selectively in high-invasive OVCA cells. The serine phosphorylation of STAT3 enhances oxidative phosphorylation in mitochondria by interaction with mitochondrial complexes I and II, thereby increasing TCA cycle activity in high-invasive OVCA cells. Protein phosphorylation sites were added based on information from PhosphoSitePlus (R), www.phosphosite.org.

Proteins on this pathway have targeted assays available via the CPTAC Assay Portal.

Interactions:
- Low-invasive ovarian cancer leads to High-invasive ovarian cancer
- Glucose leads to EGFR
- EGFR leads to JAK1
- JAK1 leads to STAT3 {P at Tyr705}
- D-Glutamine leads to (ERK1 (MAPK3), ERK2 (MAPK1))
- D-Glutamine leads to [TCA cycle] [mitochondria]
- (ERK1 (MAPK3), ERK2 (MAPK1)) leads to STAT3 {P at Ser727}
- STAT3 {P at Ser727} leads to [TCA cycle] [mitochondria]
- [TCA cycle] [mitochondria] leads to STAT3 {P at Tyr705}
- STAT3 {P at Tyr705} leads to Glucose
- Glucose leads to Pyruvate
- Pyruvate leads to Lactate (promoted by STAT3 {P at Tyr705})

Genes and proteins (5): STAT3, MAPK3, JAK1, MAPK1, EGFR

Metabolites: Lactate (HMDB0000190), D-Glutamine (HMDB0003423), Pyruvate (HMDB0000243), Glucose (HMDB0000122)

Linked pathways: TCA cycle
Diagram labels: Legend; Cancer stage; Complex I NADH-ubiquinone; Complex II Succinate-ubiquinone; Mitochondria
Literature for components:
- STAT3 {P at Tyr705}: PMID 24799285
- STAT3 {P at Ser727}: PMID 24799285
References:
- Hornbeck PV et al. (2015) PhosphoSitePlus, 2014: mutations, PTMs and recalibrations. Nucleic Acids Res. PMID 25514926
- Yang L et al. (2014) Metabolic shifts toward glutamine regulate tumor growth, invasion and bioenergetics in ovarian cancer. Mol Syst Biol. PMID 24799285